Thermodynamics of the reactions of GDP-D-mannose 3,5-epimerase (EC 5.1.3.18), NIST TECRDB

GDPmannose(aq) = GDP-L-galactose(aq)
  Barber G.A.; Hebda P.A.; Methods Enzymol.; 83 522 (1982). Buffer: Tris (0.04 mol dm-3) + HCl.
  - K' 0.52, T 310.15 K, pH 8, rating C